7-cyano-7-deazaguanine biosynthesis in Neisseria meningitidis serogroup B (strain ATCC BAA-335 / MC58)

Class: Purine metabolism

Member: 7-cyano-7-deazaguanine synthase, gene queC (NMB0525), UniProt Q9K0Q9, EC 6.3.4.20
  7-carboxy-7-carbaguanine + NH4(+) + 2 ATP => 7-cyano-7-carbaguanine + 2 AMP + 2 diphosphate + 2 H(+) [RHEA:27982]
  7-carboxy-7-carbaguanine + ATP + H(+) => 7-carboxyadenylyl-7-carbaguanine + diphosphate [RHEA:85175]
  7-carboxyadenylyl-7-carbaguanine + NH4(+) => 7-amido-7-carbaguanine + AMP + 2 H(+) [RHEA:85179]
  7-amido-7-carbaguanine + ATP => 7-iminomethyladenylyl-7-carbaguanine + diphosphate [RHEA:85183]
  7-iminomethyladenylyl-7-carbaguanine => 7-cyano-7-carbaguanine + AMP + H(+) [RHEA:85187]
  Cofactors: Zn(2+)
  Evidence for the pathway: by sequence model
Member: 7-carboxy-7-deazaguanine synthase, gene queE (NMB0529), UniProt Q9K0Q5, EC 4.3.99.3
  6-carboxy-5,6,7,8-tetrahydropterin + H(+) = 7-carboxy-7-carbaguanine + NH4(+) [RHEA:27974]
  Cofactors: [4Fe-4S] cluster, S-adenosyl-L-methionine, Mg(2+)
  Evidence for the pathway: by sequence model
